Organism: Homo sapiens

Receptors in cell-cell communication lists:
1. SLC25A4 (ADP/ATP translocase 1): listed by MetaLinksDB; metabolite inhibition; score 800

Ligand: CL(20:4(8Z,11Z,14Z,17Z)/20:4(5Z,8Z,11Z,14Z)/18:2(9Z,12Z)/16:0)